Organism: Magnetospirillum magnetotacticum MS-1
Source: RegPrecise 3
Regulator type: Transcription factor
Regulation mode: activator
Size: 2 genes in 1 operons
Method: comparative genomics reconstruction; positions are relative to the first gene's start codon

Regulated operons:
Operon czcD-czcD
  Site: AACCTCCAGTGACTGGAGATC at -192 (score 5.7)
  czcD (Magn03007548): Co/Zn/Cd efflux protein
  czcD (Magn03007547): Co/Zn/Cd efflux protein

Regulon: CadR-PbrR regulon
Biological process: Lead resistance; Cadmium resistance
Effector: Lead ion, (Pb2+); Cadmium, ion (Cd2+)
Regulator family: MerR
Regulator locus tag: Magn03007549
Regulog: CadR-PbrR - Rhodospirillales
